4-nonylphenol
Ictalurus punctatus, Comparative Toxicogenomics Database, MeSH C041594

4-nonylphenol binds to protein:
- ESR1, ESR2, SHBG (PMID 15081833)
